Organism: Homo sapiens

Complexes listed under this subunit:
1. [this subunit] x2, NUP88 x2 [PDB; PDB:7mni]
2. [this subunit] x4, RAE1 x4 [PDB, hu.MAP2; PDB:3mmy]
3. HT_SC_Cluster36: NUP62, [this subunit], RAE1, NUP54, NUP93, NUP58 [Compleat]
4. Nup84p complex: [this subunit], SEC13, NUP107, SEH1L, NUP85 [Compleat; PMID 10747086]
5. [this subunit] x4 [PDB; PDB:7q67, PDB:7q66, PDB:8ci8, PDB:1ko6, PDB:7q64, PDB:2q5y, PDB:7q65, PDB:6bzm]
6. HT_SC_Cluster29: SEC31A, [this subunit], SEC13, NUP107, SEH1L, NUP85, NXF2 x2, NXF3, SEC31B, MIOS, NXF1 [Compleat]
7. NPC subcomplex ([this subunit], NUP107, NUP133, NUP160): [this subunit], NUP107, NUP160, NUP133 [CORUM, Compleat; PMID 11564755]
8. NUP155 x2, [this subunit] x4, SEC13 x4, NUP107 x4, NUP160 x4, NUP43 x4, NUP37 x4, NUP133 x4, SEH1L x4, NUP85 x4 [PDB; PDB:5a9q]
9. Nup107-160 complex: [this subunit], SEC13, NUP107, NUP160, NUP43, NUP37, NUP133, AHCTF1, SEH1L, NUP85 [Compleat; PMID 17360435, 15146057, 17098863, 17363900]
10. Nuclear pore complex: NUP42, TPR, NUP214, RANBP2, [this subunit], SEC13, NUP107, NUP160, NUP43, NUP37, NUP133, NUP205, SEH1L, NUP85, AAAS [Compleat; PMID 12196509]
11. Nup 107-160 subcomplex: [this subunit] x4, SEC13 x4, NUP107 x4, NUP160 x4, NUP43 x4, NUP37 x4, NUP133 x4, SEH1L x4, NUP85 x4 [CORUM, Compleat, PDB; PMID 15146057; PDB:7peq]
12. NUP155 x6, NUP214, NUP62 x5, RANBP2 x5, [this subunit] x11, SEC13 x4, NUP107 x4, NUP160 x4, NUP188 x2, NUP54 x4, NUP93 x7, NUP43 x4, NUP37 x4, NUP35 x4, NUP210 x8, NUP133 x4, AHCTF1 x2, NUP205 x5, SEH1L x4, NUP88, NDC1 x2, NUP58 x4, NUP85 x4, AAAS x2 [PDB; PDB:7r5j, PDB:7r5k]
13. NPC: NUP42, NUP155, TPR, NUP214, NUP62, NUP153, RANBP2, [this subunit] x2, SEC13, NUP107, RAE1, NUP160, GLE1, NUP188, NUP54, NUP93, NUP43, NUP37, NUP35, NUP210, NUP133, AHCTF1, NUP205, SEH1L, POM121, NUP88, NDC1, NUP58, NUP85, AAAS, NUP50 [ComplexPortal, SIGNOR; PMID 26416747, 27016207, 35563762, 27999437, 23090414, 34127448, 12791264, 14755292, 24315095; PDB:2grq, PDB:2grp, PDB:3cqg, PDB:4jo7, PDB:2pe6, PDB:2gro, PDB:1z5s, PDB:2grr]

Subunit: NUP98